tamibarotene
Mus musculus, Comparative Toxicogenomics Database, MeSH C061133

Tamibarotene results in decreased expression of mRNA:
- Ccl5, Ccl6, Ccl8, Cd3d, Cd3g, Cd68, Cxcl10, Cxcl9, Cxcr4, Il17rd, Il1b, Il27, Il2rg, Il7, Il7r, Jak3 (PMID 20861477)
- Foxp3, Tgfb1 (PMID 22077062)

Tamibarotene results in increased expression of mRNA:
- Slc18a3, Ttr (PMID 20138974)
- Nkrf (PMID 20861477)

Tamibarotene results in decreased expression of:
- Ifng, Il6 (PMID 10828746)

Tamibarotene results in decreased expression of protein:
- Ifng, Il6ra (PMID 20861477)

Tamibarotene affects the expression of mRNA:
- Rarg (PMID 7934625)

Interactions in context:
- tamibarotene inhibits the reaction [AGT protein results in increased expression of IL6 mRNA] (PMID 16484594)
- tamibarotene inhibits the reaction [AGT protein results in increased secretion of IL6 protein] (PMID 16484594)
- tamibarotene inhibits the reaction [Tetradecanoylphorbol Acetate results in increased expression of CD36 mRNA] (PMID 16484594)
- IFNG results in increased susceptibility to tamibarotene (PMID 22077062)
- tamibarotene inhibits the reaction [[Ionomycin co-treated with Tetradecanoylphorbol Acetate] results in increased expression of IFNG protein] (PMID 22077062)
- IL17A affects the reaction [tamibarotene results in decreased expression of TGFB1 mRNA] (PMID 22077062)
- tamibarotene inhibits the reaction [[Ionomycin co-treated with Tetradecanoylphorbol Acetate] results in increased expression of IL21 protein] (PMID 22077062)
- tamibarotene inhibits the reaction [Lipopolysaccharides results in increased expression of IL6] (PMID 9873234)
- tamibarotene inhibits the reaction [Tetradecanoylphorbol Acetate results in increased expression of IL6 mRNA] (PMID 16484594)
- tamibarotene inhibits the reaction [Tetradecanoylphorbol Acetate results in increased secretion of IL6 protein] (PMID 16484594)
- tamibarotene inhibits the reaction [Tetradecanoylphorbol Acetate results in increased expression of MSR1 mRNA] (PMID 16484594)

Effects on cell and tissue processes:
- tamibarotene inhibits the reaction [Tetradecanoylphorbol Acetate results in increased ornithine catabolic process, by decarboxylation], in Fibroblasts, Cell Line (PMID 2884032)
- tamibarotene results in decreased positive regulation of cell population proliferation, in Melanocytes, Cell Line, Tumor (PMID 2884032)
- tamibarotene results in decreased positive regulation of cell population proliferation, in Blood, Leukocytes (PMID 27737899)
- tamibarotene results in decreased positive regulation of cell population proliferation, in Bone Marrow, Myeloid Cells (PMID 27737899)
- tamibarotene results in increased positive regulation of epithelial cell differentiation, in Embryo, Mammalian, Testis, Epithelial Cells, Cell Line, Tumor (PMID 2884032)
- CSF3 protein inhibits the reaction [tamibarotene inhibits the reaction [Cyclophosphamide results in decreased positive regulation of neutrophil mediated killing of bacterium]], in Blood (PMID 27737899)
- CSF3 protein inhibits the reaction [tamibarotene inhibits the reaction [Cyclophosphamide results in decreased positive regulation of neutrophil mediated killing of bacterium]], in Spleen (PMID 27737899)
- CSF3 protein promotes the reaction [tamibarotene inhibits the reaction [Cyclophosphamide results in decreased positive regulation of neutrophil mediated killing of bacterium]], in Blood (PMID 27737899)
- [tamibarotene co-treated with CSF3 protein] inhibits the reaction [Cyclophosphamide results in decreased positive regulation of neutrophil mediated killing of bacterium], in Heart (PMID 27737899)
- tamibarotene inhibits the reaction [Cyclophosphamide results in decreased positive regulation of neutrophil mediated killing of bacterium], in Blood (PMID 27737899)
- tamibarotene inhibits the reaction [Cyclophosphamide results in decreased positive regulation of neutrophil mediated killing of bacterium], in Spleen (PMID 27737899)
- tamibarotene promotes the reaction [CSF3 protein inhibits the reaction [Cyclophosphamide results in decreased positive regulation of neutrophil mediated killing of bacterium]], in Blood (PMID 27737899)
